Organism: Photorhabdus laumondii subsp. laumondii (strain DSM 15139 / CIP 105565 / TT01) (Photorhabdus luminescens subsp. laumondii)

Member: S-adenosylmethionine:tRNA ribosyltransferase-isomerase, gene queA (plu3905), UniProt Q7N0I3, EC 2.4.99.17
  7-aminomethyl-7-carbaguanosine(34) in tRNA + S-adenosyl-L-methionine = epoxyqueuosine(34) in tRNA + adenine + L-methionine + 2 H(+) [RHEA:32155]
  Location: Cytoplasm
  Function: Transfers and isomerizes the ribose moiety from AdoMet to the 7-aminomethyl group of 7-deazaguanine (preQ1-tRNA) to give epoxyqueuosine (oQ-tRNA).
  Evidence for the pathway: by sequence model
Member: NADPH-dependent 7-cyano-7-deazaguanine reductase, gene queF (plu0662), UniProt Q7N8Q7, EC 1.7.1.13
  7-aminomethyl-7-carbaguanine + 2 NADP(+) = 7-cyano-7-carbaguanine + 2 NADPH + 3 H(+) [RHEA:13409]
  Location: Cytoplasm
  Function: Catalyzes the NADPH-dependent reduction of 7-cyano-7-deazaguanine (preQ0) to 7-aminomethyl-7-deazaguanine (preQ1).
  Evidence for the pathway: by sequence model
Member: Queuine tRNA-ribosyltransferase, gene tgt (plu3904), UniProt Q7MB01, EC 2.4.2.29
  7-aminomethyl-7-carbaguanine + guanosine(34) in tRNA = 7-aminomethyl-7-carbaguanosine(34) in tRNA + guanine [RHEA:24104]
  Cofactors: Zn(2+)
  Evidence for the pathway: by sequence model

Pathway: tRNA-queuosine biosynthesis (trna modification) in Photorhabdus laumondii subsp. laumondii (strain DSM 15139 / CIP 105565 / TT01) (Photorhabdus luminescens subsp. laumondii).
